# Gomphrenin-V
KEGG compound C08547

## Properties
Formula: C34H34N2O16
Exact mass: 726.1908
Mol weight: 726.64

## Classification
Phytochemical compounds > Amino acid related compounds > Betalains > Betacyanins

## Cross-references
CAS: 16955-52-5
PubChem: 10740
ChEBI: 5519
KNApSAcK: C00001589
NIKKAJI: J2.766.276E
